Relations of Homo sapiens 2-hydroxy carboxylic acid in HumanCyc, through Pathway Commons
Pathway Commons derived these pairs by rule from the database's reactions. Any PMIDs belong to those reactions, and may not test the pair.

2-hydroxy carboxylic acid is produced from S-(2-hydroxyacyl)glutathione.